A KEGG ortholog group

Reactions catalysed:
- Pseudouridine 5'-phosphate + H2O <=> Pseudouridine + Orthophosphate (R11180)

Functional classification:
- KEGG Orthology (KO) > Brite Hierarchies > Protein families: metabolism > Protein phosphatases and associated proteins
- Enzymes > 3. Hydrolases > 3.1  Acting on ester bonds > 3.1.3  Phosphoric-monoester hydrolases > 3.1.3.96  this ortholog
- Protein phosphatases and associated proteins > HAD phosphatases > Other HAD phosphatases

This ortholog is pseudouridine 5'-phosphatase.
KEGG ortholog K17623
Symbol: PUDP, HDHD1
EC: 3.1.3.96

Genes in model organisms:
- Homo sapiens (human): PUDP
- Mus musculus (house mouse): Pudp
- Drosophila melanogaster (fruit fly): Gs1l, CG31924, CG5556, CG5561, CG5565
- Caenorhabditis elegans (nematode): R151.10
- Saccharomyces cerevisiae (budding yeast): YKL033W-A
- Rattus norvegicus (rat): Pudp
- Danio rerio (zebrafish): pudp
- Schizosaccharomyces pombe (fission yeast): SPOM_SPCC1020.07, pud1

Cross-references:
- COG: COG0637
- GO: 1990738

References:
- Preumont A et al. HDHD1, which is often deleted in X-linked ichthyosis, encodes a pseudouridine-5'-phosphatase. Biochem J 431:237-44 (2010) doi:10.1042/BJ20100174
